Pathway: L-histidine biosynthesis
Organism: Rhodopirellula baltica (strain DSM 10527 / NCIMB 13988 / SH1)

Class: Amino-acid biosynthesis

Sub-pathway: L-histidine from 5-phospho-alpha-D-ribose 1-diphosphate
Step 1 of 9: ATP phosphoribosyltransferase, gene hisG (RB5603), UniProt Q7URL0, EC 2.4.2.17
  1-(5-phospho-beta-D-ribosyl)-ATP + diphosphate = 5-phospho-alpha-D-ribose 1-diphosphate + ATP [RHEA:18473]
  Cofactors: Mg(2+)
  Regulation: Feedback inhibited by histidine.
  Location: Cytoplasm
  Evidence for the pathway: by sequence model
Step 2 of 9: Phosphoribosyl-ATP pyrophosphatase, gene hisE (RB5601), UniProt Q7URL1, EC 3.6.1.31
  1-(5-phospho-beta-D-ribosyl)-ATP + H2O = 1-(5-phospho-beta-D-ribosyl)-5'-AMP + diphosphate + H(+) [RHEA:22828]
  Location: Cytoplasm
  Evidence for the pathway: by sequence model
Step 3 of 9: Phosphoribosyl-AMP cyclohydrolase, gene hisI (RB11983), UniProt Q7UJC4, EC 3.5.4.19
  1-(5-phospho-beta-D-ribosyl)-5'-AMP + H2O = 1-(5-phospho-beta-D-ribosyl)-5-[(5-phospho-beta-D-ribosylamino)methylideneamino]imidazole-4-carboxamide [RHEA:20049]
  Cofactors: Mg(2+), Zn(2+)
  Location: Cytoplasm
  Function: Catalyzes the hydrolysis of the adenine ring of phosphoribosyl-AMP.
  Evidence for the pathway: by sequence model
Step 4 of 9: 1-(5-phosphoribosyl)-5-[(5-phosphoribosylamino)methylideneamino] imidazole-4-carboxamide isomerase, gene hisA (RB8080), UniProt Q7UG70, EC 5.3.1.16
  1-(5-phospho-beta-D-ribosyl)-5-[(5-phospho-beta-D-ribosylamino)methylideneamino]imidazole-4-carboxamide = 5-[(5-phospho-1-deoxy-D-ribulos-1-ylimino)methylamino]-1-(5-phospho-beta-D-ribosyl)imidazole-4-carboxamide [RHEA:15469]
  Location: Cytoplasm
  Evidence for the pathway: by sequence model
Step 5 of 9: Imidazole glycerol phosphate synthase subunit HisF, gene hisF (RB10112), UniProt Q7UKJ9, EC 4.3.2.10
  5-[(5-phospho-1-deoxy-D-ribulos-1-ylimino)methylamino]-1-(5-phospho-beta-D-ribosyl)imidazole-4-carboxamide + L-glutamine = D-erythro-1-(imidazol-4-yl)glycerol 3-phosphate + 5-amino-1-(5-phospho-beta-D-ribosyl)imidazole-4-carboxamide + L-glutamate + H(+) [RHEA:24793]
  Location: Cytoplasm
  Function: IGPS catalyzes the conversion of PRFAR and glutamine to IGP, AICAR and glutamate. The HisF subunit catalyzes the cyclization activity that produces IGP and AICAR from PRFAR using the ammonia provided by the HisH subunit.
  Evidence for the pathway: by sequence model
Step 5 of 9: Imidazole glycerol phosphate synthase subunit HisH, gene hisH (RB9372), UniProt Q7ULP3, EC 4.3.2.10, 3.5.1.2
  5-[(5-phospho-1-deoxy-D-ribulos-1-ylimino)methylamino]-1-(5-phospho-beta-D-ribosyl)imidazole-4-carboxamide + L-glutamine = D-erythro-1-(imidazol-4-yl)glycerol 3-phosphate + 5-amino-1-(5-phospho-beta-D-ribosyl)imidazole-4-carboxamide + L-glutamate + H(+) [RHEA:24793]
  L-glutamine + H2O = L-glutamate + NH4(+) [RHEA:15889]
  Location: Cytoplasm
  Evidence for the pathway: by sequence model
Step 6 of 9: Imidazoleglycerol-phosphate dehydratase, gene hisB (RB7662), UniProt Q7UNC2, EC 4.2.1.19
  D-erythro-1-(imidazol-4-yl)glycerol 3-phosphate = 3-(imidazol-4-yl)-2-oxopropyl phosphate + H2O [RHEA:11040]
  Location: Cytoplasm
  Evidence for the pathway: by sequence model
Step 7 of 9: Histidinol-phosphate aminotransferase, gene hisC (RB7661), UniProt Q7UNC3, EC 2.6.1.9
  L-histidinol phosphate + 2-oxoglutarate = 3-(imidazol-4-yl)-2-oxopropyl phosphate + L-glutamate [RHEA:23744]
  Cofactors: pyridoxal 5'-phosphate
  Evidence for the pathway: by sequence model
Step 9 of 9: Histidinol dehydrogenase, gene hisD (RB1584), UniProt Q7UX39, EC 1.1.1.23
  L-histidinol + 2 NAD(+) + H2O = L-histidine + 2 NADH + 3 H(+) [RHEA:20641]
  Cofactors: Zn(2+)
  Evidence for the pathway: by sequence model
